Curated lipid reactions of one Mycobacterium tuberculosis H37Rv enzyme (SwissLipids):

- H2O + 1,2-diacyl-sn-glycero-3-phosphocholine => choline phosphate + H+ + 1,2-diacyl-sn-glycerol [RHEA:10605]
- H2O + Sphingomyelin (d18:1(4E)) => Ceramide (d18:1(4E)) + H+ + choline phosphate [RHEA:19254]
- H2O + 1,2-dihexadecanoyl-sn-glycero-3-phosphocholine => choline phosphate + 1,2-dihexadecanoyl-sn-glycerol + H+ [RHEA:45305]

The entry described above is plcB (Phospholipase C B, P9WIB3), Mycobacterium tuberculosis H37Rv.